Candidate Homo sapiens genes, from OCR of the figure and alias matching: AGER, IFNG, IFNR
Candidate Mus musculus genes, from OCR of the figure and alias matching: Ager, Il1, Ifng

Caption: Crosstalk between ferroptotic cells and immune cells. DAMPs released by ferroptotic cells activate macrophages and dendritic cells. Activated dendritic cells promote the secretion of interferon-gamma (IFN-γ) by activating T cells. IFN-γ enhances ACSL4 transcription, further promoting ferroptosis in parenchymal cells. DAMPs released by ferroptotic cells bind to AGER/RAGE receptors, activating the NF-κB pathway, which triggers an inflammatory response in macrophages. Activated macrophages, in turn, modulate the sensitivity of parenchymal cells to ferroptosis through the production of TNF-α and IL-1β. (DAMPs: Damage-Associated Molecular Patterns, AGER: Advanced Glycosylation End-Product Specific Receptor, IL-1β: Interleukin-1beta, TNF-α: Tumour Necrosis Factor-alpha, IFN-γ: Interferon gamma)
Paper: The role of ferroptosis in acute kidney injury: the preemptive mode of cell death and the bridging effect. Huimeng Wang, et al. Ren Fail. 2025 Aug 29;47(1). PMC12404061, F4
Pathway figure: Crosstalk between ferroptotic cells and immune cells
